A model for the integral role of the Rad6 DNA damage tolerance pathway in coordinating the activities of Fanconi anemia (FA) network and homologous recombination repair (HRR) pathway in interstrand DNA crosslink (ICL) repair
Crosstalk between Translesion Synthesis, Fanconi Anemia Network, and Homologous Recombination Repair Pathways in Interstrand DNA Crosslink Repair and Development of Chemoresistance. Brittany Haynes, et al. Mutat Res Rev Mutat Res. ;763:258-266. PMC4369322, F1

A model for the integral role of the Rad6 DNA damage tolerance pathway in coordinating the activities of Fanconi anemia (FA) network and homologous recombination repair (HRR) pathway in interstrand DNA crosslink (ICL) repair. In conjunction with Rad18 E3 ligase, Rad6 activates the error-prone translesion synthesis (TLS) component of DNA damage tolerance by inducing PCNA monoubiquitination and recruitment of TLS polymerases. Evidence suggests that Rad6/Rad18 can also mediate FANCD2 monoubiquitination and activation of FA network [, ]. Besides its role in BRCA-HRR, monoubiquitinated FANCD2 also partakes in TLS by recruiting TLS polymerase Pol η. In addition to their involvement in TLS, PCNA and Pol η enable HRR by regulating extension of D-loop structures. The error-free arm of DNA damage tolerance or template switching is accomplished by PCNA polyubiquitination. Here the K63-linked polyubiquitin chains assembled by Rad6 are transferred en bloc to PCNA via HLTF E3 ligase.

Automatic matches of the figure's words to Homo sapiens gene names (unchecked): FANCL, BRCA1, PCNA, BRCA2, RAD51, RAD18, FANCD2
